Automatic matches of the figure's words to Homo sapiens gene names (unchecked): EHD1, HDAC1, RFT1

Caption: Model for regulatory pathway governed by HDT701 for control of flowering time.
Paper: Histone Deacetylase 701 (HDT701) Induces Flowering in Rice by Modulating Expression of OsIDS1. Lae-Hyeon Cho, et al. Mol Cells. 2018 Jul 31;41(7):665-675. PMC6078857, F7
Pathway figure: Model for regulatory pathway governed by HDT701 for control of flowering time
